Reaction: indolin-2-one + [Oxidized NADPH---hemoprotein reductase] + H2O = [Reduced NADPH---hemoprotein reductase] + indole + O2
Not balanced or not checked.
Compounds:
- indolin-2-one (MNXM1049; chebi:31697), C8H7NO, charge 0, SMILES O=C1CC2=C(C=CC=C2)N1
- [Oxidized NADPH---hemoprotein reductase] (MNXM729103; keggC:C03161)
- H2O (WATER; mnx:WATER), H2O, charge 0, SMILES [H]O[H]
- [Reduced NADPH---hemoprotein reductase] (MNXM728239; keggC:C03024)
- indole (MNXM735090; chebi:16881), C8H7N, charge 0, SMILES C1=CC2=C(C=C1)NC=C2
- O2 (MNXM735438; chebi:15379), O2, charge 0, SMILES O=O

The same reaction in each source database:
- KEGG: Indole + [Reduced NADPH---hemoprotein reductase] + Oxygen <=> Indolin-2-one + [Oxidized NADPH---hemoprotein reductase] + H2O

Names: indole,[reduced NADPH---hemoprotein reductase]:oxygen oxidoreductase (2-hydroxylating); indole-2-monooxygenase
EC numbers: 1.14.14.153 (indole-2-monooxygenase)
Source identifiers: KEGG R07403
MetaNetX MNXR149908
